Organism: Danio rerio
Source: miRTarBase
Content: experimentally tested microRNA to target interactions; genes are those of the organism named

Repressed targets with strong evidence (2):
- meis1b (Meis homeobox 1 b): Luciferase reporter assay, qRT-PCR, Western blot; PMID 24448023
- klf1 (KLF transcription factor 1): GFP reporter assay, Luciferase reporter assay, qRT-PCR, Western blot; PMID 18941117

Tested and not found to be a functional target (4):
- alas2 (5'-aminolevulinate synthase 2): GFP reporter assay; PMID 18941117
- gata2a (GATA binding protein 2a): GFP reporter assay; PMID 18849488
- klf3 (KLF transcription factor 3): GFP reporter assay; PMID 18941117
- lmo2 (LIM domain only 2 (rhombotin-like 1)): GFP reporter assay; PMID 18941117

microRNA: dre-miR-144-3p
